Organism: Pseudomonas aeruginosa PAO1
Location: Cytoplasm
General function: Involved in catalytic activity
Specific function: Links a guanosine 5'-phosphate to molydopterin (MPT) forming molybdopterin guanine dinucleotide (MGD)

## Reactions
tungsten bispterin cofactor + Guanosine triphosphate + Hydrogen ion => tungsten bispterin cofactor mono-guanine dinucleotide + Pyrophosphate
tungsten bispterin cofactor mono-guanine dinucleotide + Guanosine triphosphate + Hydrogen ion => tungsten bispterin cofactor guanine dinucleotide + Pyrophosphate

## Metabolites
Bis-molybdopterin guanine dinucleotide; Guanosine triphosphate; Hydrogen ion; Molybdopterin; Molybdopterin guanine dinucleotide; Pyrophosphate

## Gene Ontology
Function: catalytic activity
Process: cellular metabolic process; coenzyme biosynthetic process; coenzyme metabolic process; cofactor metabolic process; metabolic process; Mo-molybdopterin cofactor biosynthetic process

Protein: Molybdopterin-guanine dinucleotide biosynthesis protein A (mobA, PA3030); also called Protein FA